Pathway: glycine biosynthesis
Organism: Haemophilus influenzae (strain PittEE)

Class: Amino-acid biosynthesis

Sub-pathway: glycine from L-serine
Step 1 of 1: Serine hydroxymethyltransferase, gene glyA (CGSHiEE_07580), UniProt A5UDI4, EC 2.1.2.1
  (6R)-5,10-methylene-5,6,7,8-tetrahydrofolate + glycine + H2O = (6S)-5,6,7,8-tetrahydrofolate + L-serine [RHEA:15481]
  Cofactors: pyridoxal 5'-phosphate
  Location: Cytoplasm
  Function: Catalyzes the reversible interconversion of serine and glycine with tetrahydrofolate (THF) serving as the one-carbon carrier. This reaction serves as the major source of one-carbon groups required for the biosynthesis of purines, thymidylate, methionine, and other important biomolecules. Also exhibits THF-independent aldolase activity toward beta-hydroxyamino acids, producing glycine and aldehydes, via a retro-aldol mechanism.
  Evidence for the pathway: by sequence model
